Pathway figure: Molecular function of FGFRL1
Paper: FGFRL1: Structure, Molecular Function, and Involvement in Human Disease. Lina Guan, et al. Curr Issues Mol Biol. 2025 Apr;47(4). PMC12026108, F2
Candidate Homo sapiens genes, from OCR of the figure and alias matching: FGFRL1, FGF1, FGF2, FGF3, FGF4, FGF5, FGF6, FGF7, FGF8, FGF9, FGF10, FGF11, FGF12, FGF13, FGF14, FGF16, FGF17, FGF18, FGF19, FGF20, FGF21, FGF22, FGF23, ENO1, PTPN6, MAP2K7, MAP2K1, MAP2K2, AKT1, AKT2, AKT3, SPRED1, SPRED2, SPRED3, MAPK3, MAPK1, HSPG2, SDC2

Caption: Molecular function of FGFRL1. FGFRL1 is involved in prenatal and postnatal growth of cartilage and osteogenesis and the development of embryonic kidney and diaphragm. FGFRL1 plays a role in promoting cell proliferation and cell differentiation. FGFRL1 can inhibit cell apoptosis. FGFRL1 promotes ENO1 expression and activates the PI3K/Akt signaling pathway. FGFRL1 activates the Hedgehog (Hh) signaling pathway and increases the downstream target genes (Gli1 and Gli2) expression. At insulin secretory granules, SHP-1 phosphatase can directly bind to the SH-2 motif in the short intracellular sequence of FGFRL1 and increase ERK1/2 protein phosphorylation in a ligand-independent manner. FGFRL1 at the plasma membrane can also bind extracellular FGF ligands to elevate ERK1/2 phosphorylation by means of an MEK-independent signaling cascade. FGF8/FGFRL1, spred-1, and some other molecules work in concert to control growth factor signaling during the development of the kidneys. The Ig2 domain can bind heparan sulfate proteoglycans (HSPGs) located on the cell surface of the neighboring cells and promote cell–cell adhesion. The Ig3 domain and transmembrane domain of FGFRL1 can bind the target protein of the adjacent cells and mediate cell fusion
